fosbretabulin
Potorous tridactylus, Comparative Toxicogenomics Database, MeSH C058728

Effects on cell and tissue processes:
- fosbretabulin results in decreased cell population proliferation, in Kidney, Epithelial Cells, Cell Line (PMID 22044164)
